Organism: Homo sapiens

Steps in order:

1. AMPK phosphorylates CD274
AMP-activated protein kinase (AMPK), activated in response to metformin, directly binds with PD-L1 (CD274) and phosphorylates S195 of PD-L1. This phosphorylation induces abnormal PD-L1 glycosylation (abnormal mannose trimming), resulting in its endoplasmic reticulum (ER) accumulation and ER-associated protein degradation (ERAD) (Cha et al., 2018, Dai et al., 2021). In addition to Ser195, AMPK phosphorylates Ser283 on PD-L1, which promotes its lysosome-mediated degradation (Dai et al., 2021).
Reaction: CD274 [endoplasmic reticulum membrane] + ATP [endoplasmic reticulum lumen] → ADP [endoplasmic reticulum lumen] + p-S195-CD274 [endoplasmic reticulum membrane]
Catalyst: p-AMPK heterotrimer:AMP [endoplasmic reticulum lumen], protein serine/threonine kinase activity (active unit: p-AMPK heterotrimer) (EC 2.7.11.-)
Where:
  p-S195-CD274: with O-phospho-L-serine at 195
  p-AMPK heterotrimer:AMP = complex of AMP, p-AMPK heterotrimer
  p-AMPK heterotrimer = complex of AMPK beta, p-AMPK alpha, AMPK gamma
  AMPK beta = any of PRKAB1, PRKAB2
  p-AMPK alpha = any of p-T183-PRKAA1, p-T172-PRKAA2
  p-T183-PRKAA1: with O-phospho-L-threonine at 183
  p-T172-PRKAA2: with O-phospho-L-threonine at 172
  AMPK gamma = any of PRKAG1, PRKAG2, PRKAG3
References, PMID: 30118680, 33909988
Follows, from another pathway: CD274 translation
Leads to: step 2

2. p-S195-CD274 binds ERAD complex
Upon phosphorylation by AMPK, PD-L1 (CD274) is abnormally glycosylated due to abnormal mannose trimming and is tagged for ER-associated protein degradation (ERAD- mediated clearance. AMPK phosphorylated PD-L1 binds to the ERAD complex and is tagged for ubiquitination/degradation (Cha et al., 2018, Dai et al, 2021).
Reaction: p-S195-CD274 + ERAD complex → p-S195-CD274:ERAD complex
Location: endoplasmic reticulum membrane
Where:
  ERAD complex = complex of VCP hexamer, SEL1L, RNF5,RNF185, ERLIN1:ERLIN2, OS9/ERLEC1, DERL oligomer
  VCP hexamer = complex of 6 VCP
  RNF5,RNF185 = any of RNF185, RNF5
  ERLIN1:ERLIN2 = complex of ERLIN2, ERLIN1
  OS9/ERLEC1 = any of ERLEC1, OS9
  DERL oligomer = complex of 3 DERLs
  DERLs = any of DERL1, DERL2, DERL3
  p-S195-CD274:ERAD complex = complex of p-S195-CD274, ERAD complex
References, PMID: 30118680, 33909988
Leads to: step 3

3. Ubiquitination of CD274 by ERAD complex
The ERAD complex consists of various components for substrate recognition, ubiquitination, and retrotranslocation. N-linked glycoproteins with abnormal Man7-5GlcNAc2 are recognized by the ERAD substrate recognition factors, OS-9 and ERLEC1. An ERAD E3 ubiquitin ligase, such as HRD1, is recruited to the substrate via the adaptor protein SEL1L. PD-L1 is ubiquitinated by the E3 ubiquitin ligase component of the ERAD complex, most likely HRD1 (Cha et al., 2018).
Reaction: p-S195-CD274:ERAD complex + ubiquitin → Poly-Ub-p-S195-CD274:ERAD complex
Location: endoplasmic reticulum membrane
Catalyst: p-S195-CD274:ERAD complex, ubiquitin protein ligase activity (active unit: ERAD complex) (EC 2.3.2.-)
Where:
  ubiquitin = any of RPS27A(1-76), UBA52(1-76), UBB(1-76), UBB(153-228), UBB(77-152), UBC(1-76), UBC(153-228), UBC(229-304), UBC(305-380), UBC(381-456), UBC(457-532), UBC(533-608), UBC(609-684), UBC(77-152)
  Poly-Ub-p-S195-CD274:ERAD complex = complex of p-S195-CD274:ERAD complex, ubiquitin
References, PMID: 30118680
Leads to: step 4

4. Active transport of ubiquitinated CD274 from ER to cytosol
The ERAD complex consists of ATPases like VCP responsible for ER to cytosol translocation of abnormally glycosylated proteins. Abnormally glycosylated PD-L1 is also translocated to the cytosol by the ERAD complex for further ubiquitination and degradation by the 26S proteasome (Cha et al., 2018).
Reaction: ATP [endoplasmic reticulum lumen] + H2O [endoplasmic reticulum lumen] + Poly-Ub-p-S195-CD274:ERAD complex [endoplasmic reticulum membrane] → ADP [endoplasmic reticulum lumen] + polyUb-p-S195-CD274 [cytosol] + Pi [endoplasmic reticulum lumen] + ERAD complex [endoplasmic reticulum membrane]
Where:
  polyUb-p-S195-CD274 = complex of p-S195-CD274, ubiquitin
References, PMID: 30118680
Leads to: step 5

5. Proteasomal degradation of polyUb-p-S195-CD274
Ubiquitinated PD-L1 (CD274) translocated to the cytosol by the ERAD complex gets degraded by the 26S proteasome complex (Cha et al, 2018)
Reaction: polyUb-p-S195-CD274 → ubiquitin
Location: cytosol
Catalyst: 26S proteasome, endopeptidase activity
Where:
  26S proteasome = complex of 20S CP, 19S regulatory particle
  20S CP = complex of 2 20S CP inner ring, 2 20S CP outer ring
  20S CP inner ring = complex of PSMB3, PSMB7, PSMB5, PSMB6, PSMB4, PSMB2, PSMB1
  20S CP outer ring = complex of PSMA6, PSMA3, PSMA7, PSMA1, PSMA5, PSMA2, PSMA4
  19S regulatory particle = complex of 19S RP lid, 19S RP base
  19S RP lid = complex of PSMD8, LP2
  LP2 = complex of 19S RP Lid Module 1, 19S RP LP3
  19S RP Lid Module 1 = complex of PSMD11, RPN8:RPN5:RPN9:RPN11
  RPN8:RPN5:RPN9:RPN11 = complex of PSMD14, PSMD7, PSMD12, PSMD13
  19S RP LP3 = complex of PSMD6, PSMD3, SEM1
  19S RP base = complex of ADRM1, PSMD1, RPT5:RPT4, PSMC2:PSMC1:PSMD2, RPT3:RPT6
  RPT5:RPT4 = complex of PSMC6, PSMC3
  PSMC2:PSMC1:PSMD2 = complex of RPT1:RPT2, PSMD2
  RPT1:RPT2 = complex of PSMC1, PSMC2
  RPT3:RPT6 = complex of PSMC5, PSMC4
References, PMID: 30118680

Genes (55): ADRM1, CD274, DERL1, DERL2, DERL3, ERLEC1, ERLIN1, ERLIN2, OS9, PRKAA1, PRKAA2, PRKAB1, PRKAB2, PRKAG1, PRKAG2, PRKAG3, PSMA1, PSMA2, PSMA3, PSMA4, PSMA5, PSMA6, PSMA7, PSMB1, PSMB2, PSMB3, PSMB4, PSMB5, PSMB6, PSMB7, PSMC1, PSMC2, PSMC3, PSMC4, PSMC5, PSMC6, PSMD1, PSMD11, PSMD12, PSMD13, PSMD14, PSMD2, PSMD3, PSMD6, PSMD7, PSMD8, RNF185, RNF5, RPS27A, SEL1L, SEM1, UBA52, UBB, UBC, VCP

Name of the pathway: AMPK-induced ERAD and lysosome mediated degradation of PD-L1(CD274)
Reactome R-HSA-9931269

Parent pathway: Regulation of PD-L1(CD274) Post-translational modification

Adenosine monophosphate (AMP)-activated protein kinase (AMPK) is the main sensor of energy stress, playing a part in adaptive responses to falling energy levels. AMPK is a heterotrimeric protein complex, comprised of a catalytic α subunit (PRKAA1,PRKAA2), a β subunit (PRKAB1, PRKAB2), and a γ subunits (PRKAG1, PRKAG2, PRKAG3). During energy deprivation, cellular levels of AMP are increased while ATP levels decline, leading to AMPK activation because of allosteric changes. (Dai et al., 2021). Activated AMPK phosphorylates PD-L1 (CD274) at S195 which leads to abnormal glycosylation due to improper mannose trimming, thus leading to endoplasmic reticulum (ER) accumulation of PD-L1 and activation of ER-associated protein degradation (ERAD) pathway for the degradation of abnormally glycosylated PD-L1 (Cha et al., 2018). AMPK promotes not only ERAD-mediated but also lysosome-mediated degradation of PD-L1. Mechanistically, activated AMPK phosphorylates a specific serine residue (Ser283) on PD-L1, which disrupts its interaction with CMTM4 and consequently facilitates PD-L1 degradation via the lysosomal pathway (Dai et al., 2021).
References, PMID: 30118680, 33909988